Organism: Homo sapiens

Regulation collected from pathway and interaction resources:
- AR (Androgen receptor) regulates transcription of [this gene product] [HTRIdb; PMID 20610535]
- Binding partners, no direction known: HSP90AA1 [HINT, IntAct, Lit-BM-17; PMID 33961781, 25036637, 19875381]; STIP1 [HINT, IntAct, Lit-BM-17; PMID 33961781, 35271311, 25036637, 26186194]

Intercellular roles and location: intracellular

Target: CCDC117
Identifier: Q8IWD4
Protein name: Coiled-coil domain-containing protein 117